dTDP-3-N,N-dimethylamino-4-oxo-2,3,6-trideoxy-alpha-D-glucose (cpd35159) in ModelSEED biochemistry

formula C18H28N3O13P2, charge -1, mass 556.379; SMILES Cc1cn([C@H]2C[C@H](O)[C@@H](COP(=O)([O-])OP(=O)([O-])O[C@@H]3C[C@@H]([NH+](C)C)C(=O)[C@@H](C)O3)O2)c(=O)[nH]c1=O; InChIKey JFYPCDSRMOHQMH-QAUDVVSPSA-M

MetaCyc CPD-14681

Formed in:
- S-Adenosyl-L-methionine + dTDP-3-N-methylamino-4-oxo-2,3,6-trideoxy-alpha-D-glucose <=> S-Adenosyl-homocysteine + H+ + dTDP-3-N,N-dimethylamino-4-oxo-2,3,6-trideoxy-alpha-D-glucose (rxn42670)
- 2 S-Adenosyl-L-methionine + dTDP-3-amino-2,3,6-trideoxy-D-threo-hexopyranos-4-ulose <=> 2 S-Adenosyl-homocysteine + 2 H+ + dTDP-3-N,N-dimethylamino-4-oxo-2,3,6-trideoxy-alpha-D-glucose (rxn44903)
Consumed in:
- dTDP-3-N,N-dimethylamino-4-oxo-2,3,6-trideoxy-alpha-D-glucose <=> dTDP-3-N,N-dimethylamino-4-oxo-2,3,6-trideoxy-alpha-L-glucose (rxn44926)